# AAR2
Organism: Homo sapiens
Identifier: Q9Y312
Protein name: Protein AAR2 homolog

Regulation collected from pathway and interaction resources:
- Binding partners, no direction known: EAPP [HINT, HPRD, IntAct; PMID 33961781, 16189514]

Intercellular roles and location: intracellular